Possible Homo sapiens genes, matched automatically to the figure's text: SKP2, MAL, BUB1, PCNA, CDK2, MYT1, CA14, SP1, RAE1, IFNG, CUL1, SKP1, RHOH, NODAL

Caption: Pathway assignment of the important genes based on KEGG. The genes of up-regulation in cell cycle pathway (A) and the genes of down-regulation in TGF-β signaling pathway (B) were determined by KEGG pathway. The genes found in our microarray analysis were labeled by star symbols.
Paper: Transcriptome Analysis of the Effects of Gomisin A on the Recovery of Carbon Tetrachloride-Induced Damage in Rat Liver. Young Mi Choi, et al. Lab Anim Res. 2011 Jun;27(2):161-169. PMC3146004, F4
Pathway figure: Pathway assignment of the important genes based on KEGG
